Phenylethylamine degradation
Source: PANTHER, through Pathway Commons. Organism: Homo sapiens.
Genes (3): AOC1, AOC2, AOC3
Small molecules (5): 2-phenylethylamine; ammonia; hydrogen peroxide; phenylacetaldehyde; phenylacetate
These relations were computed from reaction records, so a cited paper may support only one of the underlying steps.

Relations between its molecules:
2-phenylethylamine is consumed under control of AOC1, AOC2, AOC3.
phenylacetaldehyde is used to produce phenylacetate [PMID 15230339, 17379813, 18621017].
2-phenylethylamine is used to produce ammonia, hydrogen peroxide, phenylacetaldehyde [PMID 6788990].
AOC1 controls production of ammonia [PMID 19764817]; hydrogen peroxide [PMID 2051998, 3111885, 7040832, 8144586, 8920635, 9119395 and 11 more]; phenylacetaldehyde [PMID 8920635, 9653080, 10389141, 15035803].
AOC2 controls production of ammonia [PMID 17400359, 19588076]; hydrogen peroxide [PMID 4156831, 8255365, 8920635, 9653080, 9924972, 10389141 and 7 more]; phenylacetaldehyde [PMID 8920635, 9653080, 10389141, 15035803, 19588076].
AOC3 controls production of ammonia [PMID 9653080, 16081681, 17400359, 19588076]; hydrogen peroxide [PMID 2051998, 3111885, 4156831, 7040832, 8255365, 8920635 and 19 more]; phenylacetaldehyde [PMID 8920635, 9653080, 10389141, 15035803, 19588076].